Drug: Enavatuzumab (USAN/INN)
KEGG drug D09896

## Properties
Formula: C6494H10004N1720O2038S48
Exact mass: 146227.8643
Mol weight: 146318.43
Type: Peptide Monoclonal antibody
Sequence: (Heavy chain) EVQLVESGGG LVQPGGSLRL SCAASGFTFS SYWMSWVRQA PGKGLEWVAE IRLKSDNYAT HYAESVKGRF TISRDDSKNS LYLQMNSLRA EDTAVYYCTG YYADAMDYWG QGTLVTVSSA STKGPSVFPL APSSKSTSGG TAALGCLVKD YFPEPVTVSW NSGALTSGVH TFPAVLQSSG LYSLSSVVTV PSSSLGTQTY ICNVNHKPSN TKVDKKVEPK SCDKTHTCPP CPAPELLGGP SVFLFPPKPK DTLMISRTPE VTCVVVDVSH EDPEVKFNWY VDGVEVHNAK TKPREEQYNS TYRVVSVLTV LHQDWLNGKE YKCKVSNKAL PAPIEKTISK AKGQPREPQV YTLPPSREEM TKNQVSLTCL VKGFYPSDIA VEWESNGQPE NNYKTTPPVL DSDGSFFLYS KLTVDKSRWQ QGNVFSCSVM HEALHNHYTQ KSLSLSPGK (Light chain) DIQMTQSPSS LSASVGDRVT ITCRASQSVS TSSYSYMHWY QQKPGKAPKL LIKYASNLES GVPSRFSGSG SGTDFTLTIS SLQPEDFATY YCQHSWEIPY TFGGGTKVEI KRTVAAPSVF IFPPSDEQLK SGTASVVCLL NNFYPREAKV QWKVDNALQS GNSQESVTEQ DSKDSTYSLS STLTLSKADY EKHKVYACEV THQGLSSPVT KSFNRGEC (Disulfide bridge: H22-H98, H146-H202, H263-H323, H369-H427, H228-H'228, H231-H'231, L23-L92, L138-L198, H222-L218)

## Efficacy
Antineoplastic

## Targets
TNFRSF12A (TWEAKR, CD266)

## Pathways of the targets
Cytokine-cytokine receptor interaction (hsa04060)

## Classification
Target-based classification of drugs > Signaling molecules and receptors > Cytokine receptors > Tumor necrosis factor receptors > TNFRSF12A (TWEAKR, CD266)

## Comment
Treatment of solid tumors

## Cross-references
CAS: 1062149-33-0
PubChem: 124490609
